glycyl-tRNA:undecaprenyl-diphospho-N-acetylmuramoyl-(N-acetylglucosamine)-L-alanyl-D-isoglutaminyl-L-lysyl-(glycyl)-D-alanyl-D-alanine glycyltransferase
KEGG reaction R08777

## Equation
2 Glycyl-tRNA(Gly) + Undecaprenyl-diphospho-N-acetylmuramoyl-(N-acetylglucosamine)-L-alanyl-D-isoglutaminyl-L-lysyl-(glycyl)-D-alanyl-D-alanine <=> 2 tRNA(Gly) + Undecaprenyl-diphospho-N-acetylmuramoyl-(N-acetylglucosamine)-L-alanyl-D-isoglutaminyl-L-lysyl-(glycyl)3-D-alanyl-D-alanine

## Compounds
tRNA(Gly) (C01642)
Glycyl-tRNA(Gly) (C02412, C12H20NO11PR2(C5H8O6PR)n)
Undecaprenyl-diphospho-N-acetylmuramoyl-(N-acetylglucosamine)-L-alanyl-D-isoglutaminyl-L-lysyl-(glycyl)-D-alanyl-D-alanine (C17541, C96H160N10O26P2)
Undecaprenyl-diphospho-N-acetylmuramoyl-(N-acetylglucosamine)-L-alanyl-D-isoglutaminyl-L-lysyl-(glycyl)3-D-alanyl-D-alanine (C17542, C100H166N12O28P2)

## Substrate-product pairs
tRNA(Gly) / Glycyl-tRNA(Gly) (RC00055)
Undecaprenyl-diphospho-N-acetylmuramoyl-(N-acetylglucosamine)-L-alanyl-D-isoglutaminyl-L-lysyl-(glycyl)-D-alanyl-D-alanine / Undecaprenyl-diphospho-N-acetylmuramoyl-(N-acetylglucosamine)-L-alanyl-D-isoglutaminyl-L-lysyl-(glycyl)3-D-alanyl-D-alanine (RC00096)

## Pathways
Peptidoglycan biosynthesis (map00550)
Metabolic pathways (map01100)

## Enzymes
N-acetylmuramoyl-L-alanyl-D-glutamyl-L-lysyl-(N6-glycyl)-D-alanyl-D-alanine-diphosphoundecaprenyl-N-acetylglucosamine:glycine glycyltransferase (EC 2.3.2.17)

## Orthologs
peptidoglycan pentaglycine glycine transferase (the second and third glycine) (femA, K11694)

## Comment
two-step reaction

## Cross-references
RHEA: 30442
